# L-peptidase
EC 3.4.22.46
Class: Hydrolases > Acting on peptide bonds (peptidases) > Cysteine endopeptidases

## Reaction
* Autocatalytically cleaves itself from the polyprotein of the foot-and-mouth disease virus by hydrolysis of a Lys!Gly bond, but then cleaves host cell initiation factor eIF-4G at bonds -Gly!Arg- and -Lys!Arg-

## Comment
* Best known from foot-and-mouth disease virus, but occurs in other aphthoviruses and cardioviruses. Destruction of initiation factor eIF-4G has the effect of shutting off host-cell protein synthesis while allowing synthesis of viral proteins to continue. The tertiary structure reveals a distant relationship to papain and, consistent with this, compound E-64 is inhibitory. Type example of peptidase family C28.

## History
* EC 3.4.22.46 created 2001

## References
* Piccone ME et al. Identification of the active-site residues of the L proteinase of foot-and-mouth disease virus. J Virol 69:4950-6 (1995) PMID:7609064
* Guarne A et al. Structural and biochemical features distinguish the foot-and-mouth disease virus leader proteinase from other papain-like enzymes. J Mol Biol 302:1227-40 (2000) PMID:11183785
